Negative Regulation of Glucokinase by Glucokinase Regulatory Protein
Signed pathway graph from Reactome. Organism: Homo sapiens.
Genes (3): GCK, GCKR, GK

- Nuclear Pore Complex (NPC) activates or gives rise to (+) GK:GKRP complex; UniProt:P35557-1 GCK
- GCKR is released or formed from alpha-D-Glucose, GK:GKRP complex
- GK:GKRP complex is a complex of D-Fructose 1-phosphate, Neuberg ester, D-sorbitol 6-phosphate, UniProt:P35557-1 GCK, GCKR
- UniProt:P35557-1 GCK is released or formed from Neuberg ester, D-sorbitol 6-phosphate, D-Fructose 1-phosphate, GK:GKRP complex